Inositol phosphate metabolism

ModelSEED model template for microbial. Each reaction is followed by the functional roles that bring it into a model.

H2O + Inositol 1,3-bisphosphate <=> Phosphate + Inositol 1-phosphate (rxn02388; conditional)
H2O + Inositol 1-phosphate => Phosphate + L-Inositol (rxn00881; conditional)
  requires: Inositol-1-monophosphatase (EC 3.1.3.25)
ATP + L-Inositol <=> ADP + H+ + Inositol 1-phosphate (rxn00878; conditional)
ATP + Inositol 3,4,5,6-tetrakisphosphate <=> ADP + H+ + Inositol 1,3,4,5,6-pentakisphosphate (rxn02490; conditional)
ADP + H+ + Phytate <=> ATP + Inositol 1,3,4,5,6-pentakisphosphate (rxn03519; conditional)
H2O + Phytate <=> Phosphate + Inositol 1,2,4,5,6-pentakisphosphate (rxn02417; conditional)
ATP + 5-Dehydro-2-deoxy-D-gluconate <=> ADP + H+ + DKHP (rxn03023; conditional)
  requires: 5-dehydro-2-deoxygluconokinase (EC 2.7.1.92)
DKHP <=> Glycerone-phosphate + 3-Oxopropanoate (rxn01176; conditional)
  requires: 5-keto-2-deoxy-D-gluconate-6 phosphate aldolase [form 2] (EC 4.1.2.29) OR 5-keto-2-deoxy-D-gluconate-6 phosphate aldolase (EC 4.1.2.29)
D-glucose-6-phosphate <=> Inositol 3-phosphate (rxn05072; conditional)
H2O + Inositol 3-phosphate => Phosphate + L-Inositol (rxn00883; conditional)
  requires: Inositol-1-monophosphatase (EC 3.1.3.25)
NAD + L-Inositol <=> NADH + H+ + 2-Inosose (rxn00879; conditional)
  requires: Myo-inositol 2-dehydrogenase (EC 1.1.1.18) OR inositol 2-dehydrogenase (EC 1.1.1.18)
2-Inosose => H2O + DKDI (rxn02007; conditional)
  requires: Inosose dehydratase (EC 4.2.1.44)
ATP + 1-Phosphatidyl-1D-myo-inositol 5-phosphate <=> ADP + H+ + Phosphatidylinositol-4,5-bisphosphate (rxn06977; conditional)
  requires: 1-phosphatidylinositol-5-phosphate 4-kinase (EC 2.7.1.149)
H2O + Phosphatidylinositol-4,5-bisphosphate <=> Phosphate + Phosphatidylinositol 4-phosphate (rxn06682; conditional)
ATP + Phosphatidylinositol 4-phosphate <=> ADP + H+ + Phosphatidylinositol-4,5-bisphosphate (rxn06389; conditional)
ATP + Phosphatidylinositol-4,5-bisphosphate <=> ADP + H+ + Phosphatidylinositol-3,4,5-trisphosphate (rxn06721; conditional)
H2O + Phosphatidylinositol-3,4,5-trisphosphate <=> Phosphate + Phosphatidylinositol-4,5-bisphosphate (rxn06716; conditional)
5-Deoxy glucuronic acid <=> DKH (rxn12146; conditional)
  requires: 5-deoxy-glucuronate isomerase (EC 5.3.1.-)
H2O + DKDI => H+ + 5-Deoxy glucuronic acid (rxn12147; conditional)
  requires: Epi-inositol hydrolase (EC 3.7.1.-)
alpha-D-Glucose 6-phosphate <=> Inositol 3-phosphate (rxn15668; gapfilling)
CTP + H+ + Inositol 3-phosphate <=> PPi + CDP-1L-myo-inositol (rxn16512; conditional)
Inositol 3-phosphate + CDP-1L-myo-inositol => CMP + H+ + Bis(1L-myo-inositol)-3,1'-phosphate 1-phosphate (rxn16513; conditional)
beta-D-Glucose 6-phosphate <=> Inositol 3-phosphate (rxn15669; gapfilling)
NAD + D-chiro-Inositol <=> NADH + H+ + 1-Keto-D-chiro-inositol (rxn16798; conditional)
  requires: D-chiro-inositol 1-dehydrogenase (EC 1.1.1.369)
1-Keto-D-chiro-inositol <=> 2-Inosose (rxn16799; conditional)
NAD + scyllo-Inositol <=> NADH + H+ + 2-Inosose (rxn16800; conditional)
  requires: scyllo-inositol 2-dehydrogenase (NAD+) (EC 1.1.1.370)
NADP + scyllo-Inositol <=> NADPH + H+ + 2-Inosose (rxn16801; conditional)
  requires: scyllo-inositol 2-dehydrogenase (NADP+) (EC 1.1.1.371)
H2O + Inositol 4-phosphate => Phosphate + L-Inositol (rxn00882; conditional)
  requires: Inositol-1-monophosphatase (EC 3.1.3.25)
S-Adenosyl-L-methionine + L-Inositol <=> S-Adenosyl-homocysteine + H+ + 1-O-Methyl-myo-inositol (rxn00884; conditional)
S-Adenosyl-L-methionine + L-Inositol <=> S-Adenosyl-homocysteine + H+ + 3-O-Methyl-myo-inositol (rxn00885; conditional)
H2O + Phytate <=> Phosphate + Inositol 1,2,3,5,6-pentakisphosphate (rxn02418; conditional)
H2O + Inositol 1,4-bisphosphate <=> Phosphate + Inositol 4-phosphate (rxn02434; conditional)
H2O + Ins(1,4,5)P3 <=> Phosphate + Inositol 1,4-bisphosphate (rxn02435; conditional)
H2O + Inositol 1,3,4-trisphosphate <=> Phosphate + Inositol 3,4-bisphosphate (rxn02455; conditional)
H2O + Inositol 3,4-bisphosphate <=> Phosphate + Inositol 3-phosphate (rxn03035; conditional)
ATP + Inositol 1,3,4-trisphosphate <=> ADP + H+ + Inositol 1,3,4,5-tetrakisphosphate (rxn02456; conditional)
H2O + Inositol 1,3,4,5-tetrakisphosphate <=> Phosphate + Inositol 1,3,4-trisphosphate (rxn02458; conditional)
ATP + Inositol 1,3,4-trisphosphate <=> ADP + H+ + Inositol 1,3,4,6-tetrakisphosphate (rxn02457; conditional)
ATP + Inositol 1,3,4,6-tetrakisphosphate <=> ADP + H+ + Inositol 1,3,4,5,6-pentakisphosphate (rxn02489; conditional)
ATP + Inositol 1,4,5,6-tetrakisphosphate <=> ADP + H+ + Inositol 1,3,4,5,6-pentakisphosphate (rxn04041; conditional)
  requires: inositol-polyphosphate multikinase (EC 2.7.1.151)
ATP + Ins(1,4,5)P3 <=> ADP + H+ + Inositol 1,3,4,5-tetrakisphosphate (rxn02460; conditional)
H2O + Inositol 1,3,4,5-tetrakisphosphate <=> Phosphate + Ins(1,4,5)P3 (rxn02461; conditional)
ATP + Ins(1,4,5)P3 <=> ADP + H+ + Inositol 1,4,5,6-tetrakisphosphate (rxn04040; conditional)
  requires: inositol-polyphosphate multikinase (EC 2.7.1.151)
ATP + 1-Phosphatidyl-myo-inositol <=> ADP + H+ + Phosphatidylinositol 4-phosphate (rxn06365; conditional)
  requires: 1-phosphatidylinositol 4-kinase (EC 2.7.1.67)
ATP + Phosphatidylinositol 4-phosphate <=> ADP + H+ + 1-Phosphatidyl-1D-myo-inositol 3,4-bisphosphate (rxn06972; conditional)
H2O + 1-Phosphatidyl-1D-myo-inositol 3,4-bisphosphate <=> Phosphate + 1-Phosphatidyl-1D-myo-inositol 3-phosphate (rxn07230; conditional)
H2O + 1-Phosphatidyl-1D-myo-inositol 3-phosphate <=> Phosphate + 1-Phosphatidyl-myo-inositol (rxn06367; conditional)
ATP + 1-Phosphatidyl-myo-inositol <=> ADP + H+ + 1-Phosphatidyl-1D-myo-inositol 3-phosphate (rxn06366; conditional)
ATP + 1-Phosphatidyl-1D-myo-inositol 3-phosphate <=> ADP + H+ + 1-Phosphatidyl-1D-myo-inositol 3,5-bisphosphate (rxn06976; conditional)
2 ATP + 1-Phosphatidyl-1D-myo-inositol 3-phosphate <=> 2 ADP + 2 H+ + Phosphatidylinositol-3,4,5-trisphosphate (rxn11999; gapfilling)
H2O + Phosphatidylinositol-3,4,5-trisphosphate => Phosphate + 1-Phosphatidyl-1D-myo-inositol 3,4-bisphosphate (rxn16668; conditional)